tubulin-specific chaperone E
KEGG ortholog K21768
Symbol: TBCE

Diseases
Kenny-Caffey syndrome (H00619)
Hypoparathyroidism-retardation-dysmorphism syndrome (H00622)
Progressive encephalopathy with amyotrophy and optic atrophy (H02820)

Functional classification
KEGG Orthology (KO) > Brite Hierarchies > Protein families: signaling and cellular processes > Cytoskeleton proteins
Cytoskeleton proteins > Eukaryotic cytoskeleton proteins > Microtubules > Tubulin-binding proteins > Others

Genes in model organisms
Homo sapiens (human): TBCE
Mus musculus (house mouse): Tbce
Drosophila melanogaster (fruit fly): Tbce
Caenorhabditis elegans (nematode): tbce-1
Saccharomyces cerevisiae (budding yeast): PAC2
Arabidopsis thaliana (thale cress): PFI
Rattus norvegicus (rat): Tbce
Danio rerio (zebrafish): tbce
Schizosaccharomyces pombe (fission yeast): alp21
Oryza sativa japonica (Japanese rice): 4337557

References
Tian G et al. Pathway leading to correctly folded beta-tubulin. Cell 86:287-96 (1996) PMID:8706133
